L-histidine biosynthesis in Burkholderia multivorans (strain ATCC 17616 / 249)

Class: Amino-acid biosynthesis

Sub-pathway: L-histidine from 5-phospho-alpha-D-ribose 1-diphosphate
Step 1 of 9: ATP phosphoribosyltransferase, gene hisG (Bmul_0327), UniProt Q845V4, EC 2.4.2.17
  1-(5-phospho-beta-D-ribosyl)-ATP + diphosphate = 5-phospho-alpha-D-ribose 1-diphosphate + ATP [RHEA:18473]
  Location: Cytoplasm
  Evidence for the pathway: by sequence model
Step 1 of 9: ATP phosphoribosyltransferase regulatory subunit, gene hisZ (Bmul_1472), UniProt A9AH05
  Location: Cytoplasm
  Function: Required for the first step of histidine biosynthesis. May allow the feedback regulation of ATP phosphoribosyltransferase activity by histidine.
  Evidence for the pathway: by sequence model
Step 2 of 9: Phosphoribosyl-ATP pyrophosphatase, gene hisE (Bmul_0336), UniProt Q845U5, EC 3.6.1.31
  1-(5-phospho-beta-D-ribosyl)-ATP + H2O = 1-(5-phospho-beta-D-ribosyl)-5'-AMP + diphosphate + H(+) [RHEA:22828]
  Location: Cytoplasm
  Evidence for the pathway: by sequence model
Step 3 of 9: Phosphoribosyl-AMP cyclohydrolase, gene hisI (Bmul_0335), UniProt Q845U6, EC 3.5.4.19
  1-(5-phospho-beta-D-ribosyl)-5'-AMP + H2O = 1-(5-phospho-beta-D-ribosyl)-5-[(5-phospho-beta-D-ribosylamino)methylideneamino]imidazole-4-carboxamide [RHEA:20049]
  Cofactors: Mg(2+), Zn(2+)
  Location: Cytoplasm
  Evidence for the pathway: by sequence model
Step 4 of 9: 1-(5-phosphoribosyl)-5-[(5-phosphoribosylamino)methylideneamino] imidazole-4-carboxamide isomerase, gene hisA (Bmul_0333), UniProt Q845U8, EC 5.3.1.16
  1-(5-phospho-beta-D-ribosyl)-5-[(5-phospho-beta-D-ribosylamino)methylideneamino]imidazole-4-carboxamide = 5-[(5-phospho-1-deoxy-D-ribulos-1-ylimino)methylamino]-1-(5-phospho-beta-D-ribosyl)imidazole-4-carboxamide [RHEA:15469]
  Location: Cytoplasm
  Evidence for the pathway: by sequence model
Step 5 of 9: Imidazole glycerol phosphate synthase subunit HisF, gene hisF (Bmul_0334), UniProt Q845U7, EC 4.3.2.10
  5-[(5-phospho-1-deoxy-D-ribulos-1-ylimino)methylamino]-1-(5-phospho-beta-D-ribosyl)imidazole-4-carboxamide + L-glutamine = D-erythro-1-(imidazol-4-yl)glycerol 3-phosphate + 5-amino-1-(5-phospho-beta-D-ribosyl)imidazole-4-carboxamide + L-glutamate + H(+) [RHEA:24793]
  Location: Cytoplasm
  Evidence for the pathway: by sequence model
Step 5 of 9: Imidazole glycerol phosphate synthase subunit HisH, gene hisH (Bmul_0332), UniProt Q845U9, EC 4.3.2.10, 3.5.1.2
  5-[(5-phospho-1-deoxy-D-ribulos-1-ylimino)methylamino]-1-(5-phospho-beta-D-ribosyl)imidazole-4-carboxamide + L-glutamine = D-erythro-1-(imidazol-4-yl)glycerol 3-phosphate + 5-amino-1-(5-phospho-beta-D-ribosyl)imidazole-4-carboxamide + L-glutamate + H(+) [RHEA:24793]
  L-glutamine + H2O = L-glutamate + NH4(+) [RHEA:15889]
  Location: Cytoplasm
  Function: IGPS catalyzes the conversion of PRFAR and glutamine to IGP, AICAR and glutamate. The HisH subunit catalyzes the hydrolysis of glutamine to glutamate and ammonia as part of the synthesis of IGP and AICAR. The resulting ammonia molecule is channeled to the active site of HisF.
  Evidence for the pathway: by sequence model
Step 6 of 9: Imidazoleglycerol-phosphate dehydratase, gene hisB (Bmul_0330), UniProt Q845V1, EC 4.2.1.19
  D-erythro-1-(imidazol-4-yl)glycerol 3-phosphate = 3-(imidazol-4-yl)-2-oxopropyl phosphate + H2O [RHEA:11040]
  Location: Cytoplasm
  Evidence for the pathway: by sequence model
Step 7 of 9: Histidinol-phosphate aminotransferase, gene hisC (Bmul_0329), UniProt Q845V2, EC 2.6.1.9
  L-histidinol phosphate + 2-oxoglutarate = 3-(imidazol-4-yl)-2-oxopropyl phosphate + L-glutamate [RHEA:23744]
  Cofactors: pyridoxal 5'-phosphate
  Evidence for the pathway: by sequence model
Step 9 of 9: Histidinol dehydrogenase, gene hisD (Bmul_0328), UniProt Q845V3, EC 1.1.1.23
  L-histidinol + 2 NAD(+) + H2O = L-histidine + 2 NADH + 3 H(+) [RHEA:20641]
  Cofactors: Zn(2+)
  Function: Catalyzes the sequential NAD-dependent oxidations of L-histidinol to L-histidinaldehyde and then to L-histidine.
  Evidence for the pathway: by sequence model
